Organism: Homo sapiens

Subunits
Checkpoint protein HUS1 (HUS1, UniProt O60921). Component of the 9-1-1 cell-cycle checkpoint response complex that plays a major role in DNA repair. The 9-1-1 complex is recruited to DNA lesion upon damage by the RAD17-replication factor C (RFC) clamp loader complex. Acts then as a sliding clamp platform on DNA for several proteins involved in long-patch base excision repair (LP-BER). The 9-1-1 complex stimulates DNA polymerase beta (POLB) activity by increasing its affinity for the 3'-OH end of the primer-template and stabilizes POLB to those sites where LP-BER proceeds; endonuclease FEN1 cleavage activity on substrates with double, nick, or gap flaps of distinct sequences and lengths; and DNA ligase I (LIG1) on long-patch base excision repair substrates. The 9-1-1 complex is necessary for the recruitment of RHNO1 to sites of double-stranded breaks (DSB) occurring during the S phase.
Cell cycle checkpoint protein RAD1 (RAD1, UniProt O60671), EC 3.1.11.2. Component of the 9-1-1 cell-cycle checkpoint response complex that plays a major role in DNA repair. The 9-1-1 complex is recruited to DNA lesion upon damage by the RAD17-replication factor C (RFC) clamp loader complex. Acts then as a sliding clamp platform on DNA for several proteins involved in long-patch base excision repair (LP-BER). The 9-1-1 complex stimulates DNA polymerase beta (POLB) activity by increasing its affinity for the 3'-OH end of the primer-template and stabilizes POLB to those sites where LP-BER proceeds; endonuclease FEN1 cleavage activity on substrates with double, nick, or gap flaps of distinct sequences and lengths; and DNA ligase I (LIG1) on long-patch base excision repair substrates. The 9-1-1 complex is necessary for the recruitment of RHNO1 to sites of double-stranded breaks (DSB) occurring during the S phase. Isoform 1 possesses 3'->5' double stranded DNA exonuclease activity.
Cell cycle checkpoint control protein RAD9A (RAD9A, UniProt Q99638), EC 3.1.11.2. Component of the 9-1-1 cell-cycle checkpoint response complex that plays a major role in DNA repair. The 9-1-1 complex is recruited to DNA lesion upon damage by the RAD17-replication factor C (RFC) clamp loader complex. Acts then as a sliding clamp platform on DNA for several proteins involved in long-patch base excision repair (LP-BER). The 9-1-1 complex stimulates DNA polymerase beta (POLB) activity by increasing its affinity for the 3'-OH end of the primer-template and stabilizes POLB to those sites where LP-BER proceeds; endonuclease FEN1 cleavage activity on substrates with double, nick, or gap flaps of distinct sequences and lengths; and DNA ligase I (LIG1) on long-patch base excision repair substrates. The 9-1-1 complex is necessary for the recruitment of RHNO1 to sites of double-stranded breaks (DSB) occurring during the S phase. RAD9A possesses 3'->5' double stranded DNA exonuclease activity. Its phosphorylation by PRKCD may be required for the formation of the 9-1-1 complex.

Enzyme or complex: Checkpoint 9-1-1 complex